Pathway figure: A model showing different pathways to repair replication fork damage due to structure-forming sequences
Paper: SRS2 and SGS1 prevent chromosomal breaks and stabilize triplet repeats by restraining recombination. Alix Kerrest, et al. Nat Struct Mol Biol. ;16(2):159-167. PMC4454460, F5
Automatic matches of the figure's words to Homo sapiens gene names (unchecked): RAD52, SRS2, RAD51

Caption: A model showing different pathways to repair replication fork damage due to structure-forming sequences. Srs2 and Sgs1 helicases act at the fork to facilitate replication across structure-forming sequences on the CTG strand (above). Srs2 can facilitate fork reversal, perhaps by removing Rad51 from damaged forks, to allow the damage to be bypassed and the fork to restart in a manner that prevents breakage and repeat-length changes (left arrow). Sgs1 may also help to stabilize a replisome stalled at the CAG•CTG repeats. In the absence of either of these helicases, single-strand gaps or double-strand breaks result (above). Single- or double-strand breaks can be processed by a Rad51-dependent sister chromatid recombination pathway, leading to recombination intermediates that are dissolved by Sgs1–Top3 (middle). Slippage associated with DNA synthesis of CAG•CTG repeats can lead to repeat contractions or expansions. Double-strand breaks may be repaired by homologous recombination, leading to trinucleotide repeat instability (right downward arrow), by Rad51-independent single-strand annealing (right, above), or, if unrepaired, will result in loss of a chromosome arm as observed in our fragility assay. Joint molecules observed by two-dimensional gels (shown inside the gray box) correspond mainly to reversed forks but may also represent some Rad51-dependent sister chromatid recombination intermediates (see text for details). Alternatively, damage may be processed by a template-switching mechanism, as proposed previously, leading to similar recombination intermediates. In the absence of both Sgs1 and Rad51 proteins, instability occurs by another pathway, in which replication slippage following formation of unresolved secondary structures on the lagging strand or on its template leads to contractions or expansions (dotted arrow, above left).
